Falcarinol
KEGG compound C08450
Also called: Panaxynol

[Properties]
* Formula: C17H24O
* Exact mass: 244.1827
* Mol weight: 244.37

[Classification]
* Lipids > FA  Fatty acyls > FA05 Fatty alcohols
* Phytochemical compounds > Fatty acids related compounds > Fatty acids > Polyynes

[Cross-references]
* CAS: 21852-80-2
* PubChem: 10643
* LIPIDMAPS: LMFA05000689
* KNApSAcK: C00001284
* NIKKAJI: J15.332J
